# hsa-miR-190b

Organism: Mus musculus
Source: miRTarBase
Content: experimentally tested microRNA to target interactions; genes are those of the organism named

Repressed targets with strong evidence (1):
- Mtmr6 (myotubularin related protein 6): Luciferase reporter assay; PMID 24981450
